TRIB3: innate immunity interactions
Curated in InnateDB. Organism: Homo sapiens.

- ATF4 interacts with TRIB3 (physical association). affinity chromatography technology, PMID 12743605; affinity chromatography technology, PMID 18276110; two hybrid, PMID 25416956
- ATF4 interacts with TRIB3 (physical association; TRIB3 dna). chromatin immunoprecipitation assay, epithelial cell, breast adenocarcinoma cell line, PMID 18408768
- TRIB3 interacts with BMPR2 (physical association). anti tag coimmunoprecipitation, fibroblast, kidney, PMID 17576816; affinity chromatography technology, PMID 17576816
- TRIB3 interacts with DDIT3 (physical association). anti tag coimmunoprecipitation, epithelial cell, embryonic kidney cell line, PMID 15775988
- TRIB3 interacts with Smurf1 (physical association). anti tag coimmunoprecipitation, fibroblast, kidney, PMID 17576816